GLRA3: pathway-derived functional interactions
Reactome functional interaction network. Organism: Homo sapiens.

GLRA3 is functionally linked, without direction, to [same complex, shared input] NBEA.
GLRA3 is functionally linked, without direction, to [same complex] GLRB.